Reaction: Reduced thioredoxin + L-Methionine (R)-S-oxide <-> H2O + L-Methionine + Oxidized thioredoxin (SABIO-RK)

Arabidopsis thaliana: peptide-methionine (R)-S-oxide reductase (EC 1.8.4.12), MSRB2 (Q9C5C8). Source: The Arabidopsis plastidic methionine sulfoxide reductase B proteins. Sequence and activity characteristics, comparison of the expression with plastidic methionine sulfoxide reductase A, and induction by photooxidative stress (PMID 15923321).
  - Reduced thioredoxin + L-Methionine (R)-S-oxide => H2O + Oxidized thioredoxin + L-Methionine; rate law Michaelis-Menten; recombinant; pH 8, 30 °C; Km(L-Methionine (R)-S-oxide) 0.02898 ± 0.00498 M, concentration(Reduced thioredoxin) 4.25e-05 M, kcat/Km(L-Methionine (R)-S-oxide) 47 ± 2 M^-1 s^-1, concentration(unknown compound) 0.00056 M, kcat 1.37 ± 0.07 s^-1
  - L-Methionine (R)-S-oxide + Reduced thioredoxin => Oxidized thioredoxin + H2O + L-Methionine; rate law Michaelis-Menten; recombinant; pH 8, 30 °C; Km(Reduced thioredoxin) 8.32e-06 ± 1.44e-06 M, concentration(unknown compound) 0.00056 M, concentration(L-Methionine (R)-S-oxide) 0.1 M
Escherichia coli: L-methionine (R)-S-oxide reductase (EC 1.8.4.14), msrC (P76270). Source: Free methionine-(R)-sulfoxide reductase from Escherichia coli reveals a new GAF domain function (PMID 17535911).
  - L-Methionine (R)-S-oxide + Reduced thioredoxin => H2O + L-Methionine + Oxidized thioredoxin; rate law Michaelis-Menten; recombinant; pH 7.4, 37 °C; concentration(Reduced thioredoxin) 2e-06 to 3e-05 M, kcat/Km(L-Methionine (R)-S-oxide) 1769 ± 181 M^-1 s^-1, kcat 6.9 ± 0.4 s^-1, concentration(L-Methionine (R)-S-oxide) 0.0005 to 0.0065 M, concentration(unknown compound) 7.2e-08 M, Km(L-Methionine (R)-S-oxide) 0.0039 ± 0.0004 M
  - Reduced thioredoxin + L-Methionine (R)-S-oxide => H2O + Oxidized thioredoxin + L-Methionine; rate law Michaelis-Menten; recombinant; pH 7.4, 37 °C; concentration(Reduced thioredoxin) 2e-06 to 3e-05 M, concentration(L-Methionine (R)-S-oxide) 0.0005 to 0.0065 M, Km(Reduced thioredoxin) 9.8e-06 ± 9e-07 M, kcat 6.9 ± 0.4 s^-1, concentration(unknown compound) 7.2e-08 M
Saccharomyces cerevisiae: L-methionine (R)-S-oxide reductase (EC 1.8.4.14), YKL069W (P36088). Source: Functional analysis of free methionine-R-sulfoxide reductase from Saccharomyces cerevisiae (PMID 19049972).
  - L-Methionine (R)-S-oxide + Reduced thioredoxin => Oxidized thioredoxin + H2O + L-Methionine; rate law Michaelis-Menten; recombinant; pH 7.4, 37 °C; Vmax 7.383e-06 ± 1.033e-06 mol s^-1 g^-1, concentration(L-Methionine (R)-S-oxide) 0 to 0.0004 M, Km(L-Methionine (R)-S-oxide) 0.00023 ± 6.4e-05 M